Drug: Paltusotine (USAN/INN)
KEGG drug D12477

Properties:
- Formula: C27H22F2N4O
- Exact mass: 456.1762
- Mol weight: 456.49

Efficacy:
- Antineoplastic, Somatostatin receptor agonist

Targets:
- SSTR2

Pathways of the targets:
- cAMP signaling pathway (hsa04024)
- Neuroactive ligand-receptor interaction (hsa04080)
- Hormone signaling (hsa04081)
- Growth hormone synthesis, secretion and action (hsa04935)

Class:
- Hormonal agent
- DG01588  Somatostatin receptor agonist

Classification:
- Anatomical Therapeutic Chemical (ATC) classification > H SYSTEMIC HORMONAL PREPARATIONS, EXCL. SEX HORMONES AND INSULINS > H01 PITUITARY AND HYPOTHALAMIC HORMONES AND ANALOGUES > H01C HYPOTHALAMIC HORMONES > H01CB Somatostatin and analogues > H01CB06 Paltusotine
- Drug groups > Hormonal agent > DG01588  Somatostatin receptor agonist > DG03248  Paltusotine
- Target-based classification of drugs > G Protein-coupled receptors > Rhodopsin family > Somatostatin > SSTR2

Comment:
- Treatment of acromegaly, carcinoid syndrome and neuroendocrine tumors
- ATC code: H01CB06
- Chemical structure group: DG03248
- Product (DG03248): D12478<US>

Cross-references:
- CAS: 2172870-89-0
- PubChem: 497620890
- PDB-CCD: IUD[PDBj]
